Organism: Mus musculus
Source: miRTarBase
Content: experimentally tested microRNA to target interactions; genes are those of the organism named

Weak evidence from HITS-CLIP聽, PMID 24038734 (1):
- Thbs1 (thrombospondin 1)

microRNA: hsa-miR-7-1-3p
